OR8K1: pathway-derived functional interactions
Reactome functional interaction network. Organism: Homo sapiens.

OR8K1 is acted on by [activation] REEP1.
OR8K1 is functionally linked, without direction, to [same complex, shared input] RTP1, RTP2.